A biosynthetic gene cluster
Organism: Burkholderia gladioli (NCBI taxon 28095)
Biosynthetic class: PKS
Locus: LT797838.1, positions 1-129213
Annotation: completeness unknown, quality questionable.

Genes, in cluster order
- SKB24610.1. predicted role: biosynthetic, additional; domain order AMP-binding
- SKB24611.1. predicted role: biosynthetic, additional; domains Aldedh
- SKB24612.1. predicted role: biosynthetic, additional
- SKB24613.1. predicted role: biosynthetic, additional; domain order ECH
- SKB24614.1. predicted role: biosynthetic, additional; domain order ECH
- SKB24615.1
- SKB24616.1. predicted role: transport
- SKB24617.1. predicted role: biosynthetic; domain order PKS_AT
- SKB24618.1. predicted role: biosynthetic, additional; domain order ACPS
- SKB24619.1. predicted role: biosynthetic; domain order PKS_AT
- SKB24620.1. predicted role: biosynthetic, additional
- SKB24621.1
- SKB24622.1
- SKB24623.1. predicted role: biosynthetic, additional; domain order ECH
- SKB24624.1. predicted role: biosynthetic, additional; domain order ECH
- SKB24625.1. predicted role: biosynthetic; domains Chal_sti_synt_N
- SKB24626.1. predicted role: biosynthetic; domain order PKS_KS(Trans-AT-KS)
- SKB24627.1. predicted role: biosynthetic, additional; domains PP-binding
- SKB24628.1. predicted role: biosynthetic, additional
- SKB24629.1
- SKB24630.1. predicted role: biosynthetic, additional; domain order PP-binding
- SKB24631.1. predicted role: biosynthetic; domain order PKS_AT
- SKB24632.1. predicted role: biosynthetic, additional; domains GATase_7, Asn_synthase
- SKB24633.1. predicted role: biosynthetic; domain order PKS_KS(Trans-AT-KS) - Trans-AT_docking - ACP_beta - ACP_beta - PKS_ER - PKS_KS(Trans-AT-KS) - Trans-AT_docking - PKS_KR - PKS_PP - PKS_KS(Trans-AT-KS) - Trans-AT_docking - PKS_DH2 - PKS_KR - PP-binding - PKS_KS(Trans-AT-KS) - Trans-AT_docking - PKS_DH2 - PKS_KR
- SKB24634.1. predicted role: biosynthetic; domain order PP-binding - PKS_KS(Trans-AT-KS) - Trans-AT_docking - PKS_DH2 - PKS_KR - PKS_PP - PKS_KS(Trans-AT-KS) - Trans-AT_docking - ACP_beta - ACP_beta - PKS_KS(Trans-AT-KS) - PKS_DHt - PKS_KR
- SKB24635.1. predicted role: biosynthetic; domain order cMT - ACP - PKS_KS(Trans-AT-KS) - Trans-AT_docking - PKS_KR - PKS_PP - PKS_KS(Trans-AT-KS) - Trans-AT_docking - PKS_KR - PKS_PP - PKS_KS(Trans-AT-KS)
- SKB24636.1. predicted role: biosynthetic; domain order PKS_DH2 - PKS_KR - PKS_PP - PKS_KS(Trans-AT-KS) - Trans-AT_docking - PKS_KR - PKS_PP - PKS_KS(Trans-AT-KS) - oMT - ACP - PKS_KS(Trans-AT-KS) - PKS_DHt - PKS_KR - ACP - PKS_KS(Trans-AT-KS)
- SKB24637.1. predicted role: biosynthetic; domain order PKS_DH2 - ACP - PKS_KS(Trans-AT-KS) - Trans-AT_docking - PKS_KR - PKS_PP - PKS_KS(Trans-AT-KS) - Trans-AT_docking - PKS_DH2 - PKS_KR - cMT - PKS_PP
- SKB24638.1. predicted role: biosynthetic; domain order PKS_ER - PKS_KS(Trans-AT-KS) - Trans-AT_docking - PKS_KR - PKS_PP - PKS_KS(Trans-AT-KS) - Trans-AT_docking - PKS_DH2 - PKS_KR - cMT - PP-binding - PKS_KS(Trans-AT-KS) - Trans-AT_docking - PKS_KR - PKS_PP - PKS_KS(Trans-AT-KS) - PP-binding - Thioesterase
- SKB24639.1
- SKB24640.1
- SKB24641.1
- SKB24642.1. predicted role: biosynthetic, additional; domains GST_N_3, GST_C
- SKB24643.1. predicted role: regulatory
- SKB24644.1. predicted role: transport
- SKB24645.1
- SKB24646.1. predicted role: biosynthetic, additional
- SKB24647.1
- SKB24648.1
- SKB24649.1
- SKB24650.1
- SKB24651.1. predicted role: transport
- SKB24652.1. predicted role: regulatory
- SKB24653.1
- SKB24654.1. predicted role: regulatory
- SKB24655.1. predicted role: regulatory

References: PMID 28452358

This cluster makes lagriene (MIBiG BGC0002455).

Compounds
- lagriene: SMILES COC1C/C=C\C=C\CC(C)C(O)CC(O)C(C)C(O)CC(=O)OC(/C=C(\C)CC/C=C/C=C/CC(O)CC(C)CCC(=O)O)C(C)C(O)CC(O)CCC1; bioactivity: antibacterial; database ids npatlas:NPA032863